A KEGG ortholog group

## Functional classification
* KEGG Orthology (KO) > Not Included in Pathway or Brite > Unclassified: signaling and cellular processes > Signaling proteins

This ortholog is TNFAIP3-interacting protein 2.
KEGG ortholog K28082
Symbol: TNIP2

## Genes in model organisms
* Homo sapiens (human): TNIP2
* Mus musculus (house mouse): Tnip2
* Rattus norvegicus (rat): Tnip2
* Danio rerio (zebrafish): tnip2

## Cross-references
* GO: 0031593

## References
* Liu WK et al. An LKB1-interacting protein negatively regulates TNFalpha-induced NF-kappaB activation. J Biomed Sci 10:242-52 (2003) PMID:12595760
